MTOR and MAPK pathways affect the translatome by modulating the expression of specific subsets of mRNAs
Signaling Pathways Involved in the Regulation of mRNA Translation. Philippe P. Roux, et al. Mol Cell Biol. 2018 Jun 15;38(12):e00070-18. PMC5974435, F2

The mTOR and MAPK pathways affect the translatome by modulating the expression of specific subsets of mRNAs. Phosphorylation of the 4E-BPs by mTOR leads to their dissociation from eIF4E, which stimulates the interaction of eIF4E with eIF4G and assembly of the eIF4F complex. mTOR also promotes S6K-dependent phosphorylation of PDCD4 and eIF4B, which in turn regulate eIF4A levels and activity, respectively. eIF4E is the most limiting subunit of the eIF4F complex and is thus critical for the recruitment of eIF4A to the mRNA and unwinding of the secondary structure of its 5′UTR during ribosome scanning toward the initiation codon. The Ras/ERK pathway also regulates eIF4A activity by promoting RSK-dependent phosphorylation of eIF4B and PDCD4. eIF4E activity is also regulated by MAPK pathways by direct phosphorylation of eIF4E by the MNK protein kinases. Although the eIF4F complex regulates the translatome at a global scale, each subunit also appears to modulate the translation of specific subsets of transcripts. For instance, overexpression of eIF4E appears to selectively affect translation of mRNAs encoding proteins involved in tumor initiation and maintenance (e.g., cyclins, vascular endothelial growth factor [VEGF], and BCL-xL). Phosphorylation of eIF4E also seems to bolster the translation of mRNAs encoding proteins involved in tumor dissemination (e.g., SNAIL and MMP3). Various stresses activate eIF2 kinases (PERK, PKR, GCN2, and HRI) that phosphorylate eIF2 (alpha subunit), which reduces global protein synthesis but promotes the translation of mRNAs containing upstream open reading frames (uORFs), such as those encoding ATF4, CHOP, and GADD34. eIF4A promotes the translation of mRNAs with G/C-rich 5′ UTR sequences, such as the 12-nucleotide guanine quartet (CGG)4 motif, which can form RNA G-quadruplex structures. Red T-bars represent inhibitory signals, whereas black arrows indicate stimulatory signals. P denotes phosphorylation. Abbreviations and detailed explanations about this signaling network are provided in the text.

Text mining of the figure suggests these Homo sapiens genes: EEF2, EEF2K, CCND3, LARP1, TIA1, EIF4B, ELF2, PDCD4, ATF4, SKP2, MRE11, BRCA1
